MED28: pathway-derived functional interactions
Reactome functional interaction network. Organism: Homo sapiens.

- MED28 acts on and is inhibited (-) by [activation, inhibition] TGFB1, TNF, WNT1, WNT10B.
- MED28 inhibits (-) and is acted on by [activation, inhibition, same reaction] CEBPA.
- MED28 is functionally linked, without direction, to [same complex, same reaction, shared input] CREBBP, HELZ2, NCOA1, NCOA2, RXRA.
- MED28 is functionally linked, without direction, to [same complex, same reaction] MED1.
- MED28 is functionally linked, without direction, to [same complex, shared input] EP300, FAM120B, NCOA3, PPARG, PPARGC1A, THRAP3.
- MED28 is functionally linked, without direction, to [same complex] CCNC, CDK19, CDK8, MED10, MED11, MED12, MED13, MED13L, MED14, MED15, MED16, MED17, MED18, MED19, MED20, MED21, MED22, MED23, MED24, MED25, MED26, MED27, MED29, MED30, MED31, MED4, MED6, MED7, MED8, MED9.
- MED28 is functionally linked, without direction, to [same reaction] CARM1, CCND3, CDK4, CEBPB, CHD9, EBF1, NCOA6, PPARA, SMARCD3, TBL1X, TBL1XR1, TGS1.
- MED28 is functionally linked, without direction, to [shared input] FABP4, HDAC3, NCOR1, NCOR2.